Mutation-caused aberrant Htt to electron transfer in Complex III
KEGG network element N00991, Homo sapiens
Type: Variant

[Definition]
HTT* -| CxIII -> CytC

[Steps]
Step 1: HTT* inhibits CxIII (UQCRFS1+MT-CYB+CYC1+UQCRC1+UQCRC2+(UQCRHL, UQCRH)+UQCRB+UQCRQ+UQCR10+UQCR11).
Step 2: CxIII leads to CytC (Cytochrome c).

[Variants]
3064v1 (HTT*)  HTT mutation

[Metabolites]
Cytochrome c (C00524)

[Genes]
HTT; huntingtin (GeneID 3064)
UQCRFS1; ubiquinol-cytochrome c reductase, Rieske iron-sulfur polypeptide 1 (GeneID 7386)
CYTB; cytochrome b (GeneID 4519)
CYC1; cytochrome c1 (GeneID 1537)
UQCRC1; ubiquinol-cytochrome c reductase core protein 1 (GeneID 7384)
UQCRC2; ubiquinol-cytochrome c reductase core protein 2 (GeneID 7385)
UQCRHL; ubiquinol-cytochrome c reductase hinge protein like (GeneID 440567)
UQCRH; ubiquinol-cytochrome c reductase hinge protein (GeneID 7388)
UQCRB; ubiquinol-cytochrome c reductase binding protein (GeneID 7381)
UQCRQ; ubiquinol-cytochrome c reductase complex III subunit VII (GeneID 27089)
UQCR10; ubiquinol-cytochrome c reductase, complex III subunit X (GeneID 29796)
UQCR11; ubiquinol-cytochrome c reductase, complex III subunit XI (GeneID 10975)

[Network maps]
Huntington disease (nt06461)
Pathways of neurodegeneration (nt06466)

[Pathways]
Huntington disease (hsa05016)

[Diseases]
Huntington disease (H00059)

[References]
Gu M et al. Mitochondrial defect in Huntington's disease caudate nucleus. Ann Neurol 39:385-9 (1996) PMID:8602759
Labbadia J and Morimoto RI. Huntington's disease: underlying molecular mechanisms and emerging concepts. Trends Biochem Sci 38:378-85 (2013) doi:10.1016/j.tibs.2013.05.003
Chakraborty J et al. A mitochondrial basis for Huntington's disease: therapeutic prospects. Mol Cell Biochem 389:277-91 (2014) doi:10.1007/s11010-013-1951-9
Golpich M et al. Mitochondrial Dysfunction and Biogenesis in Neurodegenerative diseases: Pathogenesis and Treatment. CNS Neurosci Ther 23:5-22 (2017) doi:10.1111/cns.12655
